Protein: pkbA
Species: Dictyostelium discoideum
Database: Gene Ontology annotations (dictyBase)
Regulator gene: DDB_G0268620, AKT family protein kinase

Activated targets (2):
- pakA (Q55D99), PAKA subfamily protein kinase: target of protein serine/threonine kinase activity, direct assay, PMID 21169559; target of cAMP-dependent protein kinase activity, direct assay, PMID 11389841; target of protein kinase activator activity, direct assay, during or as part of cellular response to cAMP, PMID 11389841
- Q54XY4: target of protein kinase activator activity, direct assay, PMID 20493808
